LIN7A
Organism: Homo sapiens
Protein name: Protein lin-7 homolog A

Receptors in cell-cell communication lists:
1. SLC6A12 (Sodium- and chloride-dependent betaine transporter): listed by NicheNet v2